EC 2.7.10.2: non-specific protein-tyrosine kinase (BRENDA) (part 15 of 31)

KM:
- BTK steady state kinetics, kinetic mechanism, wild-type BTK and mutant Y551F; Homo sapiens [Dinh 2007]
- c-Src, Csk: random kinetic mechanism, reaction kinetic can be influenced by the sort of substrate, high affinity for ADP; eukaryota [Adams 2001]
- kinetics; Homo sapiens [Lin 2005b]
- the overall activity kcat of the catalytic domain Src, Src-CD, including the C-terminal tail for two exogenous substrates, the Src substrate peptide AEEEIYGEFEAKKKK and denatured enolase is about 10 times higher than that of wild-type Src. The kcat values for phosphorylation of the Src substrate peptide are similar for the unphosphorylated and monophosphorylated Src-CD, 50 min-1, but the apparent Km values differ significantly, approximately 0.003 mM and 0.010 mM, respectively; Gallus gallus [Weijland 1996]
- thermodynamics; Abelson leukaemia virus [Camara-Artigas 2007]
- 0.0057 mM for [kdSrc kinase]-L-tyrosine (pH 8.0, 30°C, recombinant wild-type enzyme); Homo sapiens [Lee 2003]
- 0.01 mM for [kdSrc kinase]-L-tyrosine (pH 8.0, 30°C, recombinant mutant E338A Csk); Homo sapiens [Lin 2003]
- 0.01 mM for [kdSrc kinase]-L-tyrosine (pH 8.0, 30°C, recombinant wild-type Csk); Homo sapiens [Lin 2003]
- 0.0139 mM for [kdSrc kinase]-L-tyrosine (pH 8.0, 30°C, recombinant mutant R281A/R283A); Homo sapiens [Lee 2003]
- 0.014 mM for ATP; Homo sapiens [Li 2009]
- 0.015 mM for [kdSrc kinase]-L-tyrosine (pH 8.0, 30°C, recombinant wild-type Csk); Homo sapiens [Lin 2005a]
- 0.017 mM for [kdSrc kinase]-L-tyrosine (pH 8.0, 30°C, recombinant W188F Csk mutant); Homo sapiens [Lin 2005a]
- 0.018 mM for poly(Glu4-Tyr) (recombinant GST-fusion Chk, 12 mM Mg2+, no Mn2+); Homo sapiens [Ayrapetov 2003]
- 0.0229 mM for [kdSrc kinase]-L-tyrosine (pH 8.0, 30°C, recombinant mutant S280A/R281A/R283A/F381A); Homo sapiens [Lee 2003]
- 0.027 mM for [kdSrc kinase]-L-tyrosine (pH 8.0, 30°C, recombinant DSH3 Csk mutant); Homo sapiens [Lin 2005a]
- 0.032 mM for [kdSrc kinase]-L-tyrosine (pH 8.0, 30°C, recombinant K361G/K362A Csk mutant); Homo sapiens [Lin 2005a]
- 0.037 mM for S1 peptide (BTK); Homo sapiens [Dinh 2007]
- 0.042 mM for [kdSrc kinase]-L-tyrosine (pH 8.0, 30°C, recombinant DSH2 Csk mutant); Homo sapiens [Lin 2005a]
- 0.057 mM for EEEEYIQ[dP]-8-hydroxy-5-(N,N-dimethylsulfonamido)-2-methylquinoline-G; Homo sapiens [Li 2009]
- 0.068 mM for [kdSrc kinase]-L-tyrosine (pH 8.0, 30°C, recombinant W188A Csk mutant); Homo sapiens [Lin 2005a]
- 0.075 mM for ATP (pH 8.0, 30°C, recombinant wild-type enzyme); Homo sapiens [Kemble 2006]
- 0.084-0.09 mM for ATP (preactivated wild-type BTK); Homo sapiens [Dinh 2007]
- 0.095 mM for poly(Glu4-Tyr) (pH 8.0, 30°C, recombinant wild-type enzyme); Homo sapiens [Lee 2003]
- 0.106 mM for ATP (untreated wild-type BTK); Homo sapiens [Dinh 2007]
- 0.124 mM for ATP (preactivated BTK mutant Y551); Homo sapiens [Dinh 2007]
- 0.15 mM for poly(Glu4-Tyr) (pH 8.0, 30°C, recombinant wild-type Csk); Homo sapiens [Lin 2005a]
- 0.164 mM for poly(Glu4-Tyr) (pH 8.0, 30°C, recombinant DSH2 Csk mutant); Homo sapiens [Lin 2005a]
- 0.204 mM for poly(Glu4-Tyr) (pH 8.0, 30°C, recombinant W188A Csk mutant); Homo sapiens [Lin 2005a]
- 0.24 mM for [kdSrc kinase]-L-tyrosine (pH 8.0, 30°C, recombinant Csk residue-339-deletion mutant); Homo sapiens [Lin 2003]
- 0.253 mM for ATP (pH 8.0, 30°C, recombinant mutant H384Y/Y527F); Homo sapiens [Kemble 2006]
- 0.274 mM for poly(Glu4-Tyr) (pH 8.0, 30°C, recombinant mutant R281A/R283A); Homo sapiens [Lee 2003]
- 0.29 mM for ATP (at pH 7.5 and 30°C); Monosiga brevicollis [Aleem 2015]
- 0.299 mM for poly(Glu4-Tyr) (pH 8.0, 30°C, recombinant W188F Csk mutant); Homo sapiens [Lin 2005a]
- 0.309 mM for ATP (pH 8.0, 30°C, recombinant mutant H384Y); Homo sapiens [Kemble 2006]
- 0.322 mM for poly(Glu4-Tyr) (pH 8.0, 30°C, recombinant mutant S280A/R281A/R283A/F381A); Homo sapiens [Lee 2003]
- 0.327 mM for ATP (pH 8.0, 30°C, recombinant mutant H384Q); Homo sapiens [Kemble 2006]
- 0.328 mM for poly(Glu4-Tyr) (pH 8.0, 30°C, recombinant DSH3 Csk mutant); Homo sapiens [Lin 2005a]
- 0.335 mM for ATP (pH 8.0, 30°C, recombinant mutant H384Y/Y416F); Homo sapiens [Kemble 2006]
- 0.34 mM for ATP (pH 8.0, 30°C, recombinant mutant H384A); Homo sapiens [Kemble 2006]
- 0.345 mM for ATP (pH 8.0, 30°C, recombinant mutant H384Q/Y416F); Homo sapiens [Kemble 2006]
- 0.659 mM for poly(Glu4-Tyr) (pH 8.0, 30°C, recombinant K361G/K362A Csk mutant); Homo sapiens [Lin 2005a]
- 17.64 mM for ATP (untreated BTK mutant Y551); Homo sapiens [Dinh 2007]

kcat:
- the overall activity kcat of the catalytic domain Src, Src-CD, including the C-terminal tail for two exogenous substrates, the Src substrate peptide AEEEIYGEFEAKKKK and denatured enolase is about 10 times higher than that of wild-type Src. The kcat values for phosphorylation of the Src substrate peptide are similar for the unphosphorylated and monophosphorylated Src-CD, 50 min-1; Gallus gallus [Weijland 1996]
- 0.01 s-1 for poly(Glu4-Tyr) (pH 8.0, 30°C, recombinant Csk residue-339-deletion mutant); Homo sapiens [Lin 2003]
- 0.072 s-1 for EEEEY (pH 8.0, 30°C, recombinant mutant H384Y/Y416F); Homo sapiens [Kemble 2006]
- 0.1 s-1 for EEEEY (pH 8.0, 30°C, recombinant mutant H384A); Homo sapiens [Kemble 2006]
- 0.1 s-1 for poly(Glu4-Tyr) (pH 8.0, 30°C, recombinant mutant E338A Csk); Homo sapiens [Lin 2003]
- 0.11 s-1 for [kdSrc kinase]-L-tyrosine (pH 8.0, 30°C, recombinant mutant R281A/R283A); Homo sapiens [Lee 2003]
- 0.13 s-1 for [kdSrc kinase]-L-tyrosine (pH 8.0, 30°C, recombinant mutant S280A/R281A/R283A/F381A); Homo sapiens [Lee 2003]
- 0.15 s-1 for EEEEY (pH 8.0, 30°C, recombinant mutant H384Q/Y416F); Homo sapiens [Kemble 2006]
- 0.16 s-1 for ATP (pH 8.0, 30°C, recombinant mutant H384Y/Y416F); Homo sapiens [Kemble 2006]
- 0.21 s-1 for ATP (pH 8.0, 30°C, recombinant mutant H384A); Homo sapiens [Kemble 2006]
- 0.22 s-1 for EEEEY (pH 8.0, 30°C, recombinant mutant H384Y); Homo sapiens [Kemble 2006]
- 0.35 s-1 for [kdSrc kinase]-L-tyrosine (pH 8.0, 30°C, recombinant Csk residue-339-deletion mutant); Homo sapiens [Lin 2003]
- 0.37 s-1 for ATP (at pH 7.5 and 30°C); Monosiga brevicollis [Aleem 2015]
- 0.4 s-1 for ATP (pH 8.0, 30°C, recombinant mutant H384Q/Y416F); Homo sapiens [Kemble 2006]
- 0.43 s-1 for EEEEY (pH 8.0, 30°C, recombinant mutant H384Y/Y527F); Homo sapiens [Kemble 2006]
- 0.53 s-1 for ATP (pH 8.0, 30°C, recombinant mutant H384Y); Homo sapiens [Kemble 2006]
- 0.57 s-1 for poly(Glu4-Tyr) (pH 8.0, 30°C, recombinant wild-type Csk); Homo sapiens [Lin 2003]
- 0.8 s-1 for EEEEY (pH 8.0, 30°C, recombinant mutant H384Q); Homo sapiens [Kemble 2006]
- 0.82 s-1 for [kdSrc kinase]-L-tyrosine (pH 8.0, 30°C, recombinant mutant E338A Csk); Homo sapiens [Lin 2003]
- 0.9 s-1 for [kdSrc kinase]-L-tyrosine (pH 8.0, 30°C, recombinant wild-type enzyme); Homo sapiens [Lee 2003]
- 0.98 s-1 for ATP (pH 8.0, 30°C, recombinant mutant H384Y/Y527F); Homo sapiens [Kemble 2006]
- 1.49 s-1 for poly(Glu4-Tyr) (pH 8.0, 30°C, recombinant wild-type enzyme); Homo sapiens [Lee 2003]
- 1.85 s-1 for poly(Glu4-Tyr) (pH 8.0, 30°C, recombinant mutant S280A/R281A/R283A/F381A); Homo sapiens [Lee 2003]
- 1.88 s-1 for [kdSrc kinase]-L-tyrosine (pH 8.0, 30°C, recombinant wild-type Csk); Homo sapiens [Lin 2003]
- 1.93 s-1 for ATP (pH 8.0, 30°C, recombinant mutant H384Q); Homo sapiens [Kemble 2006]
- 2.07 s-1 for poly(Glu4-Tyr) (pH 8.0, 30°C, recombinant mutant R281A/R283A); Homo sapiens [Lee 2003]
- 2.27 s-1 for EEEEY (pH 8.0, 30°C, recombinant wild-type enzyme); Homo sapiens [Kemble 2006]
- 3.13 s-1 for ATP (pH 8.0, 30°C, recombinant wild-type enzyme); Homo sapiens [Kemble 2006]
- 3.52 s-1 for ATP (pH 8.0, 30°C, recombinant wild-type enzyme); Homo sapiens [Kemble 2006]
- 396 s-1 for EEEEYIQ[dP]-8-hydroxy-5-(N,N-dimethylsulfonamido)-2-methylquinoline-G; Homo sapiens [Li 2009]
- 55 s-1 for ATP; Homo sapiens [Li 2009]

Specific activity:
- assay development using carrier-protein-linked peptides substrate and phosphotyrosine-based Western Blot analysis for detection and quantification, overview; Homo sapiens [Xu 2004]
- cell proliferation and migration activities in wild-type and enzyme-deficient endothelial fibroblasts, overview; Mus musculus [McGarrigle 2006]
- infection effectivity of A-549 cells by wild-type and mutant strains, overview; Pseudomonas aeruginosa [Kannan 2006]
- large scale activity assay with recombinant enzyme in a protein chip consisting of a microwell array with protein covalently attached to the wells via a 3-glycidoxypropyltrimethoxysilane crosslinker, overview; Saccharomyces cerevisiae [Zhu 2000]
- wild type activity 100%, mutant Y574A 98.4%, mutant Y574E 100%, mutant Y574F 12.1%, mutant Y574G 86.7%, mutant Y574N 26.9%, mutant R614A 14.6%, mutant R614K 61.8%; Escherichia coli [Lee 2008a]
- 0.0173 µmol/min/mg (purified recombinant Strep-tagged GST-fusion Chk); Homo sapiens [Ayrapetov 2003]

Function:
- drug target (SYK and its downstream signaling components represent promising novel therapeutic targets in chronic recurrent multifocal osteomyelitis (CRMO)); Homo sapiens [Dasari 2020]
- drug target (the enzyme (BTK) is closely associated with the pathogenesis and development of various B-cell malignancies and autoimmune diseases, including rheumatoid arthritis, systemic lupus erythematosis, multiple sclerosis, B-cell lymphomas and leukemias, such as mantle cell lymphoma and chronic lymphocytic leukemia. Therefore, BTK has been considered as a potential therapeutic target for treating these diseases); Homo sapiens [Zou 2016]
- malfunction (deficiency of Jak3 or Tyk2 results in defined clinical disorders, a striking phenotype associated with inactivating Jak3 mutations is severe combined immunodeficiency syndrome, whereas mutation of Tyk2 results in autosomal recessive hyperimmunoglobulin E syndrome, complete deletion of Jak1 or Jak2 in the mouse are not compatible with life and do not have counterparts in human disease. Activating mutations of each of the Jaks are found in association with malignant transformation, the most common being gain-of-function mutations of Jak2 in polycythemia vera and other myeloproliferative disorders.); Homo sapiens [Ghoreschi 2009]
- malfunction (deficiency of Jak3 or Tyk2 results in defined clinical disorders, a striking phenotype associated with inactivating Jak3 mutations is severe combined immunodeficiency syndrome, whereas mutation of Tyk2 results in autosomal recessive hyperimmunoglobulin E syndrome, complete deletion of Jak1 or Jak2 in the mouse are not compatible with life and do not have counterparts in human disease. Activating mutations of each of the Jaks are found in association with malignant transformation, the most common being gain-of-function mutations of Jak2 in polycythemia vera and other myeloproliferative disorders. Jak1 knockout mice have major deficits in lymphopoiesis and a failure to respond to signals from class II cytokine receptors, gammac cytokine receptors, and cytokine receptors that contain the gp130 subunit. Jak2 deficiency is lethal.); Mus musculus [Ghoreschi 2009]
- malfunction (enzyme loss causes a reduction in ring canal diameter within germline cysts); Drosophila melanogaster [Tsarouhas 2014]
- malfunction (enzyme-deficiency leads to a reduction in mature peripheral B cells. Enzyme-deficient mice fail to respond to immunization with type 2 thymus-independent antigens, and accordingly, peripheral B cells from these animals are unresponsive to B cell receptor crosslinking); Mus musculus [Nuendel 2013]
- malfunction (mutations of JAK3 may be a cause of severe combined immunodeficiency); Homo sapiens [Pesu 2008]
- malfunction (mutations of JAK3 may be a cause of severe combined immunodeficiency, JAK3 knockout mice have a profound reduction in thymic progenitor cells and reduced ability to reconstitute T cell development, in the periphery, CD8+ T and NK cells are severely reduced. JAK3- (and gamma chain) deficient mice also have severely defective B cell development, deficiency of JAK1 and JAK2 is lethal); Mus musculus [Pesu 2008]
- malfunction (only 75% of ABL1 knockout mice survive the first week,33 the remaining animals show severe defects in spermatogenesis, thymic and splenic atrophy, susceptibility to infections and reductions of T- and B-cell lymphocytes and their early precursors in lymphoid organs); Mus musculus [Walz 2008]
- malfunction (the BCR-ABL oncogene is a product of chromosome translocation between chromosome 9 and chromosome 22, that causes leukemia); Homo sapiens [Yan 2020]
- physiological function (ABL1 binds to the actin cytoskeleton and is involved in cytoskeletal organization, non-erythroid myelopoiesis and regulation of small GTPases, in response to genotoxic stress such as DNA damage or the increase of reactive oxygen species, ABL1 is translocated into the nucleus where its activity contributes to induction of apoptosis and inhibition of cell growth); Mus musculus, Homo sapiens [Walz 2008]
- physiological function (Bruton's tyrosine kinase plays a vital role in the B-cell signaling pathway linking cell surface B-cell receptor stimulation to downstream intracellular responses); Homo sapiens [Zou 2016]
- physiological function (FilGAP is a Rac-specific GTPase-activating protein (GAP) that suppresses lamellae formation. Src family tyrosine kinase signaling may regulate the Rac-specific GTPase-activating protein FilGAP through association with RBM10 (RNA Binding Motif domain protein 10)); Homo sapiens [Yamada 2016]
- physiological function (JAK tyrosine kinases control integrin activation and dependent lymphocyte trafficking by bridging chemokine receptors to the concurrent and hierarchical activation of the Rho and Rap modules of integrin activation); Homo sapiens [Montresor 2013]
- physiological function (JAK-STAT signaling is required for germline stem cell and cyst progenitor cells maintenance in testis); Drosophila melanogaster [Issigonis 2009]
- physiological function (JAK1 and JAK2 activate c-Myc promoter in interleukin 5 signaling); Homo sapiens [Lee 2009b]
- physiological function (JAK3 associates with the common gamma chain cytokine receptor, Tyk2 is involved in signaling by type I interferons, interleukin-12 and interleukin-23); Mus musculus, Homo sapiens [Pesu 2008]
- physiological function (Notch-1-Furin interaction is regulated by the non-receptor tyrosine kinase, c-Src. c-Src and Notch-1 are physically associated, and this association is responsible for Notch-1 processing and activation. Growth factor TGF-alpha, an epidermal growth factor receptor ligand, and PDGF-BB, a platelet derived growth factor receptor ligand, induce the Notch-1-Furin interaction mediated by c-Src. The association between Notch-1 and Furin is a well-regulated process, extracellular growth factor signals regulate this interaction, which is mediated by c-Src, and there is cross-talk between the plasma growth factor receptor-c-Src and Notch pathways); Homo sapiens [Ma 2012]
- physiological function (Src family kinases are important for a balanced production of inflammatory cytokines by human monocyte-derived dendritic cells upon stimulation of toll-like receptors TLR3 and TLR8 with their respective agonists. Disruption of this equilibrium through pharmacological inhibition of Src kinases alters the dendritic cell maturation pattern. While expression of interleukin IL-12 and other inflammatory cytokines depends on Src kinases, the induction of IL-23 and co-stimulatory molecules does not. Dendritic cells treated with Src inhibitors are not compromised in their ability to induce CD4 T cell proliferation and to promote the T helper cell Th17 subset survival but are less efficient in inducing T helper cell Th1 differentiation); Homo sapiens [Kuka 2010]
- physiological function (Src family tyrosine kinase activation is a required step in non-capacitative cation entry activation. Application of specific inhibitor 4-amino-5-(4-chlorophenyl)-7-(tert-butyl)pyrazolo[3,4-d]pyrimidine completely abolishes thrombin-induced non-capacitative cation entry into platelets, a Ca2+ entry pathway that is independent of Ca2+ store depletion); Homo sapiens [Harper 2010]
- physiological function (Src kinase plays an important role in angiotensin II-elicited protein kinase C zeta activation and the subsequent downstream signaling including ERK1/2 activation and vascular smooth muscle cell proliferation. Angiotensin II induces rapid activation of protein kinase C zeta, which is associated with its phosphorylation and nuclear translocation. angiotensin II not only induces activation by Src, but also promotes the physical association between Src and protein kinase C zeta, which is abolished by Src inhibition with inhibitor 4-amino-5-(4-chlorophenyl)-7-(tert-butyl)pyrazolo[3,4-d]pyrimidine. Src inhibition also abrogates angiotensin II-stimulated protein kinase C zeta activation, ERK1/2 phosphorylation and vascular smooth muscle cell proliferation); Rattus norvegicus [Li 2010b]
- physiological function (Tec may mediate the production and release of pro-inflammatory cytokine IL-8 from human alveolar epithelial cells A549 induced by lipopolysaccharide via the p38 MAPK and ERK MAPK signal pathways); Homo sapiens [Wang 2019]
- physiological function (conditional knockout of isoform c-Abl in the nervous system prevents the phosphorylation of substrate parkin, the accumulation of parkin substrates aminoacyl-tRNA synthetase-interacting multifunctional protein type 2, AIMP2, and fuse-binding protein 1, FBP, and subsequent neurotoxicity in response to 1-methyl-4-phenyl-1,2,3,6-tetrahydropyridine intoxication); Homo sapiens [Ko 2010]
- physiological function (constitutive JAK activation leads to persistent activation of STAT transcription factors, and several cancers exhibit constitutive STAT activation, in the absence of JAK or STAT activating mutations); Homo sapiens [Constantinescu 2008]
- physiological function (crucial for cytokine receptor signaling in blood formation and immune responses); Homo sapiens [Vainchenker 2008]
- physiological function (cytomix-induced src activation induces the phosphatidylinositol 3-kinase pathway in pulmonary microvascular endothelial cells); Homo sapiens [Nelin 2016a]
- physiological function (enzyme expression in a majority of cholangiocarcinoma can interact with receptor tyrosine kinases, augmenting growth and interfering with proliferation inhibitors); Homo sapiens [Mizuguchi 2015]
- physiological function (enzyme expression of specific SFK or Ack1 can drive the formation of prostate cancer or progression to castration-recurrent prostate cancer); Homo sapiens [Gelman 2014]
- physiological function (in HT29 colon carcinoma cells, silencing of tyrosine kinase c-Yes, but not of kinase c-Src, selectively leads to an increase of cell clustering associated with a localisation of beta-catenin at cell membranes and a reduction of expression of beta-catenin target genes. c-Yes silencing induces an increase in apoptosis, inhibition of growth in soft-agar and in mouse xenografts, inhibition of cell migration and loss of the capacity to generate liver metastases in mice. Reintroduction of c-Yes, but not c -Src, restores transforming properties of c-Yes depleted cells. c-Yes kinase activity is required for its role in beta-catenin localisation and growth in soft agar, whereas kinase activity is dispensable for its role in cell migration. c-Yes regulates specific oncogenic signalling pathways important for colon cancer progression that are not shared with c-Src); Homo sapiens [Sancier 2011]
- physiological function (in pulmonary microvascular endothelial cells, tyrosine kinases yes activation blunts the extracellular signal-regulated kinase (ERK) cascade in response to cytomix, resulting in greater apoptosis); Homo sapiens [Nelin 2016b]
- physiological function (interaction of the Src homology 3 domain SH3 with the epidermal growth factor receptor-binding domain in isoform ACK1 leads to auto-inhibition of the kinase activity. Release of this auto-inhibition is a key step for activation of ACK1. Mutation of the SH3 domain causes activation of ACK1, independent of cell adhesion. A region at the N-terminus of ACK1, Leu10-Leu14, is essential for cell adhesion-mediated activation. In the activation of ACK1 by epidermal growth factor receptor signalling, growth-factor-receptor-bound protein Grb2 mediates the interaction of ACK1 with epidermal growth factor receptor through binding to the epidermal growth factor receptor-binding domain and activates ACK1 by releasing the auto-inhibition); Homo sapiens [Lin 2012]
- physiological function (isoform c-Abl kinase is required for neutrophil recruitment in vivo and migration in vitro, and the inhibition of c-Abl kinase activity has a significant impact on neutrophil migratory behavior. c-Abl kinase activation depends on 2 integrin engagement, and the activated c-Abl kinase further regulates actin polymerization and membrane protrusion dynamics at the extended leading edges during neutrophil migration. The Rho guanine exchange factor Vav1 is a major downstream effector of c-Abl kinase. The C-terminal SH3-SH2-SH3 domain and proline-rich region of Vav1 are required for its interaction with c-Abl kinase, and c-Abl kinase probably regulates the activity of Vav1 by direct phosphorylation at Tyr-267 in the Dbl homology domain); Homo sapiens [Tong 2013]
- physiological function (lymphocyte-specific protein tyrosine kinase LCK is involved in the fractionated radiation-induced expansion of the glioma-initiating cell population and acquisition of resistance to anticancer treatments. Fractionated radiation causes a selective increase in the activity of LCK. The activities of other Src family kinases Src, Fyn, and Lyn are not significantly increased. Knockdown of LCK expression with siRNA effectively block fractionated radiation-induced expansion of the CD133+ cell population. siRNA targeting of LCK also suppresses fractionated radiation-induced expression of the glioma stem cell marker proteins CD133, Nestin, and Musashi. Expression of the proteins Notch2 and Sox2 in glioma cells treated with fractionated radiation is also downregulated by LCK inhibition. siRNA-mediated knockdown of LCK effectively restores the sensitivity of glioma cells to cisplatin and etoposide); Homo sapiens [Kim 2010]
- physiological function (mitochondrial Src tyrosine kinase plays a role in the cardioprotective effect of ischemic preconditioning by modulating complex I activity and mitochondrial reactive oxygen species generation); Rattus norvegicus [Ge 2015]
- physiological function (murine Btk-/- natural killer cells have decreased innate immune responses to the toll-like receptor TLR3 ligand, with reduced expressions of IFN-gamma, perforin, and granzyme-B and decreased cytotoxic activity. Isoform Btk promotes TLR3-triggered natural killer cell activation mainly by activating the NF-kappaB pathway. Poly(I:C)-induced natural killer cell-mediated acute hepatitis is attenuated in Btk-/- mice or the mice with in vivo administration of Btk inhibitor. Correspondingly, liver damage is aggravated in Btk-/- mice after the adoptive transfer of Btk-/- natural killer cells); Mus musculus [Bao 2012]
- physiological function (non-receptor tyrosine kinase Fer is able to phosphorylate RhoGDIalpha, regulator of the small GTPase Rac, and form a direct protein complex with it. This interaction is mediated by the C-terminal end of RhoGDIalpha. Tyrosine phosphorylation of RhoGDIalpha by Fer prevents subsequent binding of Rac to RhoGDIalpha, but once a RhoGDIalpha-Rac complex is formed, the Fer kinase is not able to cause Rac release through tyrosine phosphorylation of preformed RhoGDIalpha-Rac complexes); Homo sapiens [Fei 2010]
- physiological function (selective Src-kinase inhibitors 4-amino-5-(4-methylphenyl)-7-(tert-butyl)pyrazolo[3,4-d]pyrimidine and 4-amino-5-(4-chlorophenyl)-7-(t-butyl)pyrazolo[3,4-d]pyrimidine, at 5 microM, attenuate acetylcholine-induced ionic currents and intracellular Ca2+ ion concentration transients in major pelvic ganglion neurons. Blocking the tyrosine kinase activity of Src kinase by pp60 c-src inhibitory peptide also reduces the acetylcholine-induced currents. Sodium orthovanadate, at 200 microM, a tyrosine phosphatase inhibitor, significantly augments the acetylcholine-induced currents); Rattus norvegicus [Kim 2011]
- physiological function (specific pharmacological inhibition and genetic silencing indicate the involvement of isoform Lck in the regulation of neuritic outgrowth. Specific Lck inhibition also selectively impairs the long-term hippocampal synaptic plasticity without affecting spontaneous excitatory synaptic transmission or short-term synaptic potentiation and significantly alters hippocampus-dependent spatial learning and memory in vivo); Mus musculus [Kim 2013]
- physiological function (the N-terminal domain of the non-receptor tyrosine kinase ABL confers protein instability and suppresses tumorigenesis); Homo sapiens [Yan 2020]
- physiological function (the enzyme (Pyk2) promotes the turnover of monocytes at steady state); Mus musculus [Llewellyn 2017]
- physiological function (the enzyme (SYK) drives caspase-8/NLRP3 inflammasome-mediated autoinflammatory osteomyelitis. SYK centrally mediates signaling upstream of caspase-1 and caspase-8 activation and principally up-regulates NF-kappaB and IL-1beta signaling in Pstpip2(cmo) mice, thereby inducing cmo); Mus musculus [Dasari 2020]
- physiological function (the enzyme (SYK) drives caspase-8/NLRP3 inflammasome-mediated autoinflammatory osteomyelitis. SYK critically up-regulates the pro-IL-1x02production responsible for cmo disease progression and proinflammatory NF-kappaB signaling, which contributes to pro-IL-1x02 up-regulation); Homo sapiens [Dasari 2020]
- physiological function (the enzyme controls actin dynamics to mediate proper ring canal formation during incomplete cytokinesis during germline cyst development in vivo); Drosophila melanogaster [Tsarouhas 2014]

References:
[Weijland 1996] Weijland, A.; Neubauer, G.; Courtneidge, S.A.; Mann, M.; Wierenga, R.K.; Superti-Furga, G. The purification and characterization of the catalytic domain of Src expressed in Schizosaccharomyces pombe. Comparison of unphosphorylated and tyrosine phosphorylated species (1996), Eur. J. Biochem., 240, 756-764.
[Adams 2001] Adams, J.A. Kinetic and catalytic mechanisms of protein kinases (2001), Chem. Rev., 101, 2271-2290.
[Lin 2005a] Lin, X.; Ayrapetov, M.K.; Lee, S.; Parang, K.; Sun, G. Probing the communication between the regulatory and catalytic domains of a protein tyrosine kinase, Csk (2005), Biochemistry, 44, 1561-1567.
[Xu 2004] Xu, J.; Sun, L.; Ghosh, I.; Xu, M.Q. Western blot analysis of Src kinase assays using peptide substrates ligated to a carrier protein (2004), Biotechniques, 36; 976-978, 980-971.
[Lin 2005b] Lin, X.; Ayrapetov, M.K.; Sun, G. Characterization of the interactions between the active site of a protein tyrosine kinase and a divalent metal activator (2005), BMC Biochem., 6, 25.
[Lin 2003] Lin, X.; Lee, S.; Sun, G. Functions of the activation loop in Csk protein-tyrosine kinase (2003), J. Biol. Chem., 278, 24072-24077.
[Zhu 2000] Zhu, H.; Klemic, J.F.; Chang, S.; Bertone, P.; Casamayor, A.; Klemic, K.G.; Smith, D.; Gerstein, M.; Reed, M.A.; Snyder, M. Analysis of yeast protein kinases using protein chips (2000), Nat. Genet., 26, 283-289.
[Lee 2003] Lee, S.; Lin, X.; Nam, N.H.; Parang, K.; Sun, G. Determination of the substrate-docking site of protein tyrosine kinase C-terminal Src kinase (2003), Proc. Natl. Acad. Sci. USA, 100, 14707-14712.
[Ayrapetov 2003] Ayrapetov, M.K.; Lee, S.; Sun, G. Expression, purification, and biochemical characterization of Chk, a soluble protein tyrosine kinase (2003), Protein Expr. Purif., 29, 148-155.
[Camara-Artigas 2007] Camara-Artigas, A.; Palencia, A.; Martinez, J.C.; Luque, I.; Gavira, J.A.; Garcia-Ruiz, J.M. Crystallization by capillary counter-diffusion and structure determination of the N114A mutant of the SH3 domain of Abl tyrosine kinase complexed with a high-affinity peptide ligand (2007), Acta Crystallogr. Sect. D, 63, 646-652.
[Kemble 2006] Kemble, D.J.; Wang, Y.H.; Sun, G. Bacterial expression and characterization of catalytic loop mutants of SRC protein tyrosine kinase (2006), Biochemistry, 45, 14749-14754.
[McGarrigle 2006] McGarrigle, D.; Shan, D.; Yang, S.; Huang, X.Y. Role of tyrosine kinase Csk in G protein-coupled receptor- and receptor tyrosine kinase-induced fibroblast cell migration (2006), J. Biol. Chem., 281, 10583-10588.
[Dinh 2007] Dinh, M.; Grunberger, D.; Ho, H.; Tsing, S.Y.; Shaw, D.; Lee, S.; Barnett, J.; Hill, R.J.; Swinney, D.C.; Bradshaw, J.M. Activation mechanism and steady state kinetics of Brutons tyrosine kinase (2007), J. Biol. Chem., 282, 8768-8776.
[Kannan 2006] Kannan, S.; Audet, A.; Knittel, J.; Mullegama, S.; Gao, G.F.; Wu, M. Src kinase Lyn is crucial for Pseudomonas aeruginosa internalization into lung cells (2006), Eur. J. Immunol., 36, 1739-1752.
[Li 2009] Li, M.; Luraghi, P.; Amour, A.; Qian, X.D.; Carter, P.S.; Clark, C.J.; Deakin, A.; Denyer, J.; Hobbs, C.I.; Surby, M.; Patel, V.K.; Schaefer, E.M. Kinetic assay for characterization of spleen tyrosine kinase activity and inhibition with recombinant kinase and crude cell lysates (2009), Anal. Biochem., 384, 56-67.
[Lee 2008a] Lee, D.C.; Zheng, J.; She, Y.M.; Jia, Z. Structure of Escherichia coli tyrosine kinase Etk reveals a novel activation mechanism (2008), EMBO J., 27, 1758-1766.
[Pesu 2008] Pesu, M.; Laurence, A.; Kishore, N.; Zwillich, S.H.; Chan, G.; O‘Shea, J.J. Therapeutic targeting of Janus kinases (2008), Immunol. Rev., 223, 132-142.
[Ghoreschi 2009] Ghoreschi, K.; Laurence, A.; OShea, J.J. Janus kinases in immune cell signaling (2009), Immunol. Rev., 228, 273-287.
[Lee 2009b] Lee, W.H.; Liu, F.H.; Lin, J.Y.; Huang, S.Y.; Lin, H.; Liao, W.J.; Huang, H.M. JAK pathway induction of c-Myc critical to IL-5 stimulation of cell proliferation and inhibition of apoptosis (2009), J. Cell. Biochem., 106, 929-936.
[Walz 2008] Walz, C.; Cross, N.C.; Van Etten, R.A.; Reiter, A. Comparison of mutated ABL1 and JAK2 as oncogenes and drug targets in myeloproliferative disorders (2008), Leukemia, 22, 1320-1334.
[Issigonis 2009] Issigonis, M.; Tulina, N.; de Cuevas, M.; Brawley, C.; Sandler, L.; Matunis, E. JAK-STAT signal inhibition regulates competition in the Drosophila testis stem cell niche (2009), Science, 326, 153-156.
[Vainchenker 2008] Vainchenker, W.; Dusa, A.; Constantinescu, S.N. JAKs in pathology: role of Janus kinases in hematopoietic malignancies and immunodeficiencies (2008), Semin. Cell Dev. Biol., 19, 385-393.
[Constantinescu 2008] Constantinescu, S.N.; Girardot, M.; Pecquet, C. Mining for JAK-STAT mutations in cancer (2008), Trends Biochem. Sci., 33, 122-131.
[Kim 2010] Kim, R.K.; Yoon, C.H.; Hyun, K.H.; Lee, H.; An, S.; Park, M.J.; Kim, M.J.; Lee, S.J. Role of lymphocyte-specific protein tyrosine kinase (LCK) in the expansion of glioma-initiating cells by fractionated radiation (2010), Biochem. Biophys. Res. Commun., 402, 631-636.
[Lin 2012] Lin, Q.; Wang, J.; Childress, C.; Yang, W. The activation mechanism of ACK1 (activated Cdc42-associated tyrosine kinase 1) (2012), Biochem. J., 445, 255-264.
[Fei 2010] Fei, F.; Kweon, S.; Haataja, L.; De Sepulveda, P.; Groffen, J.; Heisterkamp, N. The Fer tyrosine kinase regulates interactions of Rho GDP-dissociation inhibitor alpha with the small GTPase Rac (2010), BMC Biochem., 11, 48.
[Kim 2013] Kim, E.J.; Monje, F.J.; Li, L.; Hoeger, H.; Pollak, D.D.; Lubec, G. Alzheimer's disease risk factor lymphocyte-specific protein tyrosine kinase regulates long-term synaptic strengthening, spatial learning and memory (2013), Cell. Mol. Life Sci., 70, 743-759.
[Bao 2012] Bao, Y.; Zheng, J.; Han, C.; Jin, J.; Han, H.; Liu, Y.; Lau, Y.; Tu, W.; Cao, X. Tyrosine kinase Btk is required for NK cell activation (2012), J. Biol. Chem., 287, 23769-23778.
[Tong 2013] Tong, H.; Zhao, B.; Shi, H.; Ba, X.; Wang, X.; Jiang, Y.; Zeng, X. c-Abl tyrosine kinase plays a critical role in beta2 integrin-dependent neutrophil migration by regulating Vav1 activity (2013), J. Leukoc. Biol., 93, 611-622.
[Kim 2011] Kim, N.H.; Park, K.S.; Cha, S.K.; Yoon, J.H.; Yeh, B.I.; Han, K.H.; Kong, I.D. Src family kinase potentiates the activity of nicotinic acetylcholine receptor in rat autonomic ganglion innervating urinary bladder (2011), Neurosci. Lett., 494, 190-195.
[Li 2010b] Li, L.; Zhou, Y.; Wang, C.; Zhao, Y.L.; Zhang, Z.G.; Fan, D.; Cui, X.B.; Wu, L.L. Src tyrosine kinase regulates angiotensin II-induced protein kinase Czeta activation and proliferation in vascular smooth muscle cells (2010), Peptides, 31, 1159-1164.
[Harper 2010] Harper, M.T.; Sage, S.O. Src family tyrosine kinases activate thrombin-induced non-capacitative cation entry in human platelets (2010), Platelets, 21, 445-450.
[Kuka 2010] Kuka, M.; Baronio, R.; Valentini, S.; Monaci, E.; Muzzi, A.; Aprea, S.; De Gregorio, E.; DOro, U. Src kinases are required for a balanced production of IL-12/IL-23 in human dendritic cells activated by Toll-like receptor agonists (2010), PLoS ONE, 5, e11491.
[Sancier 2011] Sancier, F.; Dumont, A.; Sirvent, A.; Paquay de Plater, L.; Edmonds, T.; David, G.; Jan, M.; de Montrion, C.; Coge, F.; Leonce, S.; Burbridge, M.; Bruno, A.; Boutin, J.A.; Lockhart, B.; Roche, S.; Cruzalegui, F. Specific oncogenic activity of the Src-family tyrosine kinase c-Yes in colon carcinoma cells (2011), PLoS ONE, 6, e17237.
[Ma 2012] Ma, Y.C.; Shi, C.; Zhang, Y.N.; Wang, L.G.; Liu, H.; Jia, H.T.; Zhang, Y.X.; Sarkar, F.H.; Wang, Z.S. The tyrosine kinase c-Src directly mediates growth factor-induced Notch-1 and Furin interaction and Notch-1 activation in pancreatic cancer cells (2012), PLoS ONE, 7, e33414.
[Ko 2010] Ko, H.S.; Lee, Y.; Shin, J.H.; Karuppagounder, S.S.; Gadad, B.S.; Koleske, A.J.; Pletnikova, O.; Troncoso, J.C.; Dawson, V.L.; Dawson, T.M. Phosphorylation by the c-Abl protein tyrosine kinase inhibits parkin's ubiquitination and protective function (2010), Proc. Natl. Acad. Sci. USA, 107, 16691-16696.
[Ge 2015] Ge, H.; Zhao, M.; Lee, S.; Xu, Z. Mitochondrial Src tyrosine kinase plays a role in the cardioprotective effect of ischemic preconditioning by modulating complex I activity and mitochondrial ROS generation (2015), Free Radic. Res., 49, 1210-1217.
[Gelman 2014] Gelman, I.H. Androgen receptor activation in castration-recurrent prostate cancer: the role of Src-family and Ack1 tyrosine kinases (2014), Int. J. Biol. Sci., 10, 620-626.
[Montresor 2013] Montresor, A.; Bolomini-Vittori, M.; Toffali, L.; Rossi, B.; Constantin, G.; Laudanna, C. JAK tyrosine kinases promote hierarchical activation of Rho and Rap modules of integrin activation (2013), J. Cell Biol., 203, 1003-1019.
[Tsarouhas 2014] Tsarouhas, V.; Yao, L.; Samakovlis, C. Src kinases and ERK activate distinct responses to Stitcher receptor tyrosine kinase signaling during wound healing in Drosophila (2014), J. Cell Sci., 127, 1829-1839.
[Mizuguchi 2015] Mizuguchi, Y.; Specht, S.; Isse, K.; Sasatomi, E.; Lunz, J.G.; Takizawa, T.; Demetris, A.J. Breast tumor kinase/protein tyrosine kinase 6 (Brk/PTK6) activity in normal and neoplastic biliary epithelia (2015), J. Hepatol., 63, 399-407.
[Nuendel 2013] Nuendel, K.; Busto, P.; Debatis, M.; Marshak-Rothstein, A. The role of Bruton's tyrosine kinase in the development and BCR/TLR-dependent activation of AM14 rheumatoid factor B cells (2013), J. Leukoc. Biol., 94, 865-875.
[Aleem 2015] Aleem, S.U.; Craddock, B.P.; Miller, W.T. Constitutive activity in an ancestral form of Abl tyrosine kinase (2015), PLoS ONE, 10, e0131062.
[Nelin 2016a] Nelin, L.; White, H.; Jin, Y.; Trittmann, J.; Chen, B.; Liu, Y. The Src family tyrosine kinases src and yes have differential effects on inflammation-induced apoptosis in human pulmonary microvascular endothelial cells (2016), Am. J. Physiol. Lung Cell Mol. Physiol., 310, L880-L888 .
[Nelin 2016b] Nelin, L.; White, H.; Jin, Y.; Trittmann, J.; Chen, B.; Liu, Y. The Src family tyrosine kinases src and yes have differential effects on inflammation-induced apoptosis in human pulmonary microvascular endothelial cells (2016), Am. J. Physiol. Lung Cell. Mol. Physiol., 310, L880-L888 .
[Zou 2016] Zou, Y.; Xiao, J.; Tu, Z.; Zhang, Y.; Yao, K.; Luo, M.; Ding, K.; Zhang, Y.; Lai, Y. Structure-based discovery of novel 4,5,6-trisubstituted pyrimidines as potent covalent Brutons tyrosine kinase inhibitors (2016), Bioorg. Med. Chem. Lett., 26, 3052-3059 .
[Dasari 2020] Dasari, T.; Geiger, R.; Karki, R.; Banoth, B.; Sharma, B.; Gurung, P.; Burton, A.; Kanneganti, T. The nonreceptor tyrosine kinase SYK drives caspase-8/NLRP3 inflammasome-mediated autoinflammatory osteomyelitis (2020), J. Biol. Chem., 295, 3394-3400 .
[Yan 2020] Yan, Z.; Shanmugasundaram, K.; Ma, D.; Luo, J.; Luo, S.; Rao, H. The N-terminal domain of the non-receptor tyrosine kinase ABL confers protein instability and suppresses tumorigenesis (2020), J. Biol. Chem., 295, 9069-9075 .
[Llewellyn 2017] Llewellyn, R.; Thomas, K.; Gutknecht, M.; Bouton, A. The nonreceptor protein tyrosine kinase Pyk2 promotes the turnover of monocytes at steady state (2017), J. Leukoc. Biol., 102, 1069-1080 .
[Yamada 2016] Yamada, H.; Tsutsumi, K.; Nakazawa, Y.; Shibagaki, Y.; Hattori, S.; Ohta, Y. Src family tyrosine kinase signaling regulates FilGAP through association with RBM10 (2016), PLoS ONE, 11, e0146593 .
[Wang 2019] Wang, Y.; Hu, Y.; Wang, F.; Liu, S.; Wang, Y.; Chen, X. Role and mechanism of nonreceptor tyrosine kinase Tec in endotoxin/lipopolysaccharide-induced interleukin-8 production in human alveolar epithelial cells A549 (2019), Zhonghua Shao Shang Za Zhi, 35, 580-586 .